Caption: NRPS-catalyzed incorporation of unusual nonproteinogenic amino acids that require multiple biosynthetic steps. (A) Structures of natural products containing a 1-azabicyclo[3.1.0]hexane moiety. (B) Biosynthesis of the probable NRPS substrate (2S,5R,6R)-2,6-diamino-5,7-dihydroxy-heptanoic acid (DADH). The biosynthetic pathway uses the LysW-like protein Vzb22 as an amino-group carrier protein (AmCP). F6P, fructose-6-phosphate; E4P, erythrose-4-phosphate.
Paper: Refining and Expanding Nonribosomal Peptide Synthetase Function and Mechanism. Matt McErlean, et al. J Ind Microbiol Biotechnol. ;46(3-4):493-513. PMC6460464, F3
Pathway figure: NRPS-catalyzed incorporation of unusual nonproteinogenic amino acids that require multiple biosynthetic steps
